hypothetical protein (PA0358)

Organism: Pseudomonas aeruginosa PAO1
Location: Unknown
General function: metabolic process
Specific function: transferase activity, transferring acyl groups

Gene Ontology:
Function: transferase activity, transferring acyl groups
Process: metabolic process